Regulon: LiuR regulon
Organism: Vibrio angustum S14
Source: RegPrecise 3
Regulator type: Transcription factor
Regulation mode: repressor
Size: 11 genes in 4 operons
Method: comparative genomics reconstruction; positions are relative to the first gene's start codon
Biological process: Branched-chain amino acid degradation
Regulator family: MerR
Regulator locus tag: VAS14_10939
Regulog: LiuR - Vibrionales

Regulated operons:
- etfD. Site: ATTTACGTTTACGTCAAC at -55 (score 5.6). Genes: etfD (VAS14_11634): Electron transfer flavoprotein-ubiquinone oxidoreductase (EC 1.5.5.1).
- etfB-etfA. Site: GTTGACGTAAACGTAAAT at -94 (score 5.6). Genes: etfB (VAS14_11639): Electron transfer flavoprotein, beta subunit; etfA (VAS14_11644): Electron transfer flavoprotein, alpha subunit.
- liuR-liuA-liuB-liuC-liuE. Site: ATTTACGTAAACGTTAAG at -115 (score 5.4). Genes: liuR (VAS14_10939): Predicted transcriptional regulator LiuR of leucine degradation pathway, MerR family; liuA (VAS14_10934): Isovaleryl-CoA dehydrogenase (EC 1.3.99.10); liuB (VAS14_10929): Methylcrotonyl-CoA carboxylase carboxyl transferase subunit (EC 6.4.1.4); liuC (VAS14_10924): Methylglutaconyl-CoA hydratase (EC 4.2.1.18); liuE (VAS14_10919): Hydroxymethylglutaryl-CoA lyase (EC 4.1.3.4).
- ivdA-ivdE-ivdG. Site: CTTAACGTTTACGTAAAT at -107 (score 5.4). Genes: ivdA (VAS14_10944): 3-ketoacyl-CoA thiolase [isoleucine degradation] (EC 2.3.1.16); ivdE (VAS14_10949): Enoyl-CoA hydratase [valine degradation] (EC 4.2.1.17) / Enoyl-CoA hydratase [isoleucine degradation] (EC 4.2.1.17); ivdG (VAS14_10954): 3-hydroxyacyl-CoA dehydrogenase [isoleucine degradation] (EC 1.1.1.35).
